Derl1: innate immunity interactions
Curated in InnateDB. Organism: Mus musculus.

- Eed physically associates with Derl1 (physical association). coimmunoprecipitation, stem cell, embryo, PMID 24457600